Ankfn1 (MGI:MGI:2686021)
Organism: Mus musculus
Type: Gene Ontology causal activity model

Annotated activities:
- Ankfn1 acts causally upstream of or within equilibrioception [mutant phenotype: PMID 26131556]
- Ankfn1 has no recorded molecular function [no data found: GO_REF:0000015]
- Ankfn1 acts causally upstream of or within behavioral fear response [mutant phenotype: PMID 26131556]
- Ankfn1 acts causally upstream of or within locomotor rhythm [mutant phenotype: PMID 26131556]